xylose isomerase (XYLA, UniProt Q9FKK7)

Organism: Arabidopsis thaliana
Cofactors: Manganese
EC: 5.3.1.5 

Function
Xylose isomerase is an enzyme located in the cytosol that catalyzes the interconversion of aldose and ketose sugars. It requires two divalent metal ions as cofactors (e.g. manganese, magnesium).

Reactions catalysed
α-D-Glucose <=> D-Fructose